Curated chemical-gene interactions, Comparative Toxicogenomics Database
Organism: Mus musculus

Interactions in context:
- the compound inhibits the reaction [1,4-bis(2-(3,5-dichloropyridyloxy))benzene results in increased expression of CCNA2 protein] (PMID 12807759)
- the compound inhibits the reaction [1,4-bis(2-(3,5-dichloropyridyloxy))benzene results in increased expression of CCND1 protein] (PMID 12807759)
- the compound inhibits the reaction [1,4-bis(2-(3,5-dichloropyridyloxy))benzene results in increased expression of CCNE1 protein] (PMID 12807759)
- [the compound co-treated with Fulvestrant] inhibits the reaction [DDT results in increased expression of CYP2B10 mRNA] (PMID 23684557)
- the compound inhibits the reaction [1,4-bis(2-(3,5-dichloropyridyloxy))benzene results in increased expression of CYP2B10 mRNA] (PMID 12807759)
- the compound inhibits the reaction [DDT results in increased expression of CYP2B10 mRNA] (PMID 23684557)
- the compound inhibits the reaction [1,4-bis(2-(3,5-dichloropyridyloxy))benzene promotes the reaction [E2F1 protein binds to FOXM1 promoter]] (PMID 26171734)
- the compound inhibits the reaction [1,4-bis(2-(3,5-dichloropyridyloxy))benzene promotes the reaction [E2F1 protein binds to MYC promoter]] (PMID 26171734)
- the compound inhibits the reaction [DDT results in increased expression of GADD45B mRNA] (PMID 23684557)
- the compound inhibits the reaction [1,4-bis(2-(3,5-dichloropyridyloxy))benzene inhibits the reaction [HNF4A protein binds to MIR122 promoter]] (PMID 26171734)
- the compound inhibits the reaction [DDT results in increased expression of MDM2 mRNA] (PMID 23684557)
- the compound inhibits the reaction [1,4-bis(2-(3,5-dichloropyridyloxy))benzene promotes the reaction [NR1H3 protein binds to MIR122 promoter]] (PMID 26171734)
- the compound inhibits the reaction [1,4-bis(2-(3,5-dichloropyridyloxy))benzene results in decreased expression of MIR122 mRNA] (PMID 26171734)
- the compound inhibits the reaction [1,4-bis(2-(3,5-dichloropyridyloxy))benzene results in increased expression of NR1I3 mRNA] (PMID 12807759)

Compound: Androstanols (MeSH D000732)
